MIR6771 (Homo sapiens): relations recorded in Comparative Toxicogenomics Database

MIR6771 is affected by aflatoxin B1 [PMID 30157460].